Organism: Mus musculus
Source: PhosphoSitePlus regulatory sites

Modified sites with a known effect (3):
- K235 acetylation: DCSMESTkSGQSKGG | domain HLH | process: transcription, altered | PMID 19303849
- S262 phosphorylation: RQSNHRLsEELQGLD | function: molecular association, regulation; acetylation | process: transcription, altered | protein binding: SREBP-1 (induced) | PMID 19303849
- S309 phosphorylation: EVVIKNDsN______ | function: molecular association, regulation | process: transcription, inhibited | other binding: DNA (disrupted) | PMID 36534975

Protein: Usf1 (upstream transcription factor 1)
Protein type: DNA-binding; Transcription factor
UniProt: Q61069
